PRI1 (SGD:S000001447)
GO-CAM causal activity model. Organism: Saccharomyces cerevisiae S288C.

Annotated activities:
- PRI1 has DNA-directed RNA polymerase activity [PMID 8436268]
- PRI1 acts in DNA replication, synthesis of primer [PMID 2644256]
- PRI1 acts in DNA replication [PMID 2023935]
- PRI1 has zinc ion binding [PMID 30358795]
Other statements:
- PRI1 (contributes to DNA-directed RNA polymerase activity) [PMID 3061469]
- PRI1 (contributes to single-stranded DNA binding) [PMID 20404922]
- PRI1 (located in nuclear replication fork) [PMID 16103218]
- PRI1 (part of alpha DNA polymerase:primase complex) [PMID 22593576]